# mmu-miR-1933-5p

Organism: Mus musculus
Source: miRTarBase
Content: experimentally tested microRNA to target interactions; genes are those of the organism named

Weak evidence from HITS-CLIP, PMID 21258322 (2):
- Terf2ip (telomeric repeat binding factor 2, interacting protein)
- Trp53rkb (transformation related protein 53 regulating kinase B)

Weak evidence from HITS-CLIP, PMID 23142080 (2):
- Pdik1l (PDLIM1 interacting kinase 1 like)
- Rcc1l (reculator of chromosome condensation 1 like)

Weak evidence from HITS-CLIP, PMID 23597149 (2):
Supt7l Mup18

Weak evidence from HITS-CLIP, PMID 25083871 (2):
Gprc5c, Gng2
